KDR / FLT4
Organism: Homo sapiens

Ligands in cell-cell communication lists:
1. vascular endothelial growth factor D (VEGF-D): listed by Kirouac 2010